spautin-1
Mus musculus, Comparative Toxicogenomics Database, MeSH C000591235

Spautin-1 results in decreased lipidation of protein:
- Map1lc3b (PMID 29793971)

Spautin-1 results in increased phosphorylation of protein:
- Rps6 (PMID 29793971)

Interactions in context:
- [spautin-1 results in decreased susceptibility to Tunicamycin] which results in decreased expression of CASP3 protein modified form (PMID 29793971)
- spautin-1 inhibits the reaction [Particulate Matter results in increased expression of CXCL1 mRNA] (PMID 28867211)
- spautin-1 inhibits the reaction [Particulate Matter results in increased expression of CXCL1 protein] (PMID 28867211)
- spautin-1 inhibits the reaction [Particulate Matter results in increased expression of CXCL2 mRNA] (PMID 28867211)
- spautin-1 inhibits the reaction [Particulate Matter results in increased expression of CXCL2 protein] (PMID 28867211)
- spautin-1 inhibits the reaction [Tunicamycin results in increased lipidation of MAP1LC3B protein] (PMID 29793971)

Effects on cell and tissue processes:
- spautin-1 inhibits the reaction [Hydrogen Peroxide results in increased autophagosome maturation], in Coronary Vessels, Muscle Cells (PMID 24912985)
- spautin-1 inhibits the reaction [Particulate Matter results in increased leukocyte migration involved in inflammatory response], in Lung (PMID 28867211)
- spautin-1 inhibits the reaction [Tunicamycin results in increased positive regulation of autophagy], in Oligodendrocyte Precursor Cells, Cells, Cultured (PMID 29793971)
- spautin-1 inhibits the reaction [Tunicamycin results in increased positive regulation of cell death], in Oligodendrocyte Precursor Cells, Cells, Cultured (PMID 29793971)
- spautin-1 inhibits the reaction [Particulate Matter results in increased positive regulation of neutrophil extravasation], in Lung (PMID 28867211)
